MNXR95581: 1-acylglycerol-3-phosphate O-acyltransferase 1 (C16:0, C16:0)

Reaction: hexadecanoyl-CoA (MNXM1106160) + Lysophosphatidic acid (homo sapiens, C16:0) (MNXM147139) = Phosphatidic acid (homo sapiens, C16:0, C16:0) (MNXM146428) + CoA (MNXM727276)
Not balanced or not checked.
Compounds:
- hexadecanoyl-CoA (MNXM1106160; chebi:57379), C37H62N7O17P3S, charge -4, SMILES CCCCCCCCCCCCCCCC(=O)SCCNC(=O)CCNC(=O)[C@H](O)C(C)(C)COP(=O)([O-])OP(=O)([O-])OC[C@H]1O[C@@H](N2C=NC3=C2N=CN=C3N)[C@H](O)[C@@H]1OP(=O)([O-])[O-]
- Lysophosphatidic acid (homo sapiens, C16:0) (MNXM147139; biggM:alpa_hs_16_0)
- Phosphatidic acid (homo sapiens, C16:0, C16:0) (MNXM146428; biggM:pa_hs_16_0_16_0)
- CoA (MNXM727276; chebi:57287), C21H32N7O16P3S, charge -4, SMILES CC(C)(COP(=O)([O-])OP(=O)([O-])OC[C@H]1O[C@@H](N2C=NC3=C2N=CN=C3N)[C@H](O)[C@@H]1OP(=O)([O-])[O-])[C@@H](O)C(=O)NCCC(=O)NCCS

The same reaction in each source database:
- BiGG AGPAT1_16_0_16_1 (1-acylglycerol-3-phosphate O-acyltransferase 1 (C16:0, C16:0)): Coenzyme A + Phosphatidic acid (homo sapiens, C16:0, C16:0) = Palmitoyl-CoA (n-C16:0CoA) + Lysophosphatidic acid (homo sapiens, C16:0)
